A biochemical reaction

Equation:
Monacolin L acid + Oxygen + [Reduced NADPH---hemoprotein reductase] <=> Monacolin J acid + [Oxidized NADPH---hemoprotein reductase] + H2O

Compounds:
* H2O (C00001, H2O)
* Oxygen (C00007, O2)
* [Reduced NADPH---hemoprotein reductase] (C03024)
* [Oxidized NADPH---hemoprotein reductase] (C03161)
* Monacolin L acid (C20853, C19H30O4)
* Monacolin J acid (C20854, C19H30O5)

Substrate-product pairs:
* Monacolin L acid / Monacolin J acid (RC00661)

Pathways:
* Biosynthesis of various other secondary metabolites (map00997)
* Metabolic pathways (map01100)
* Biosynthesis of secondary metabolites (map01110)

Modules:
* Lovastatin biosynthesis, malonyl-CoA => lovastatin acid (M00893)

Name of this reaction: monacolin L acid,[reduced NADPH---hemoprotein reductase]:oxygen oxidoreductase (8-hydroxylating)
KEGG reaction R10794

Enzymes:
* monacolin L hydroxylase (EC 1.14.14.125)
* Transferred to 1.14.14.125 (EC 1.14.13.198)

Orthologs:
* dihydromonacolin L/monacolin L hydroxylase (LOVA, CYP68R1, K20980)

Cross-references:
* RHEA: 29602
